A mathematical model


Rules and equations
- d(B)/dt = Ga2b / V * A * 0.0166667
- d(A)/dt = Ga2b / V * A * (-0.0166667)
- analyticA = A0 * exp(Ga2b * time / V * (-0.0166667))
- analyticB = B0 + A0 * (1 - exp(Ga2b * time / V * (-0.0166667)))

Parameters
B mM; A mM; V = 0.05 ml; A0 = 1 mM; Ga2b = 5 ml/min; B0 = 0.3 mM

Initial assignments
- A = A0
- B = B0

This is CompReactionTutorial_0 (Physiome JSim model).



MODEL NUMBER: 0231 MODEL NAME: CompReactionTutorial SHORT DESCRIPTION: Models single compartment with substance A irreversibly becoming substance B. END FIGURE: +--------------------------+ | | | Ga2b | | A --------> B | | | | V | +--------------------------+
DETAILED DESCRIPTION:
This is a tutorial model for irreversible reaction of substance A becoming substance B.
KEY WORDS: Course, compartment, compartmental, tutorial, reaction, irreversible
REFERENCES: None.
REVISION HISTORY:
JSim SOFTWARE COPYRIGHT AND REQUEST FOR ACKNOWLEDGMENT OF USE:
JSim software was developed with support from NIH grants HL088516, and HL073598. Please cite these grants in any publication for which this software is used and send one reprint of published abstracts or articles to the address given below. Academic use is unrestricted. Software may be copied so long as this copyright notice is included.
Contact Information:
The National Simulation Resource, Director J. B. Bassingthwaighte, Department of Bioengineering, University of Washington, Seattle, WA 98195-5061